Organism: Chlorobium phaeobacteroides (strain DSM 266 / SMG 266 / 2430)

Member: Cobyric acid synthase, gene cobQ (Cpha266_1117), UniProt A1BFI0
  Function: Catalyzes amidations at positions B, D, E, and G on adenosylcobyrinic A,C-diamide. NH(2) groups are provided by glutamine, and one molecule of ATP is hydrogenolyzed for each amidation.
  Evidence for the pathway: by sequence model

Pathway: adenosylcobalamin biosynthesis (cofactor biosynthesis) in Chlorobium phaeobacteroides (strain DSM 266 / SMG 266 / 2430).
